MNXR167625: reaction in the MetaNetX namespace

Reaction: (2E,23Z,26Z,29Z,32Z)-octatriacontapentaenoyl-CoA + H(+) + NADPH = (23Z,26Z,29Z,32Z)-octatriacontatetraenoyl-CoA + NADP(+)
Mass and charge balanced.
Compounds:
- (2E,23Z,26Z,29Z,32Z)-octatriacontapentaenoyl-CoA (MNXM145984; chebi:76441), C59H96N7O17P3S, charge -4, SMILES CCCCC/C=C\C/C=C\C/C=C\C/C=C\CCCCCCCCCCCCCCCCCCC/C=C/C(=O)SCCNC(=O)CCNC(=O)[C@H](O)C(C)(C)COP(=O)([O-])OP(=O)([O-])OC[C@H]1O[C@@H](N2C=NC3=C2N=CN=C3N)[C@H](O)[C@@H]1OP(=O)([O-])[O-]
- H(+) (MNXM1; mnx:PROTON), H, charge 1, SMILES [H+]
- NADPH (MNXM738702; chebi:57783), C21H26N7O17P3, charge -4, SMILES NC(=O)C1=CN([C@@H]2O[C@H](COP(=O)([O-])OP(=O)([O-])OC[C@H]3O[C@@H](N4C=NC5=C4N=CN=C5N)[C@H](OP(=O)([O-])[O-])[C@@H]3O)[C@@H](O)[C@H]2O)C=CC1
- (23Z,26Z,29Z,32Z)-octatriacontatetraenoyl-CoA (MNXM146667; chebi:76442), C59H98N7O17P3S, charge -4, SMILES CCCCC/C=C\C/C=C\C/C=C\C/C=C\CCCCCCCCCCCCCCCCCCCCCC(=O)SCCNC(=O)CCNC(=O)[C@H](O)C(C)(C)COP(=O)([O-])OP(=O)([O-])OC[C@H]1O[C@@H](N2C=NC3=C2N=CN=C3N)[C@H](O)[C@@H]1OP(=O)([O-])[O-]
- NADP(+) (MNXM5; chebi:58349), C21H25N7O17P3, charge -3, SMILES NC(=O)C1=CC=C[N+]([C@@H]2O[C@H](COP(=O)([O-])OP(=O)([O-])OC[C@H]3O[C@@H](N4C=NC5=C4N=CN=C5N)[C@H](OP(=O)([O-])[O-])[C@@H]3O)[C@@H](O)[C@H]2O)=C1

The same reaction in each source database:
- Rhea 39427: (2E,23Z,26Z,29Z,32Z)-octatriacontapentaenoyl-CoA + NADPH + H(+) = (23Z,26Z,29Z,32Z)-octatriacontatetraenoyl-CoA + NADP(+)
